Organism: Homo sapiens

Receptors in cell-cell communication lists:
[this ligand] (Protocadherin beta-4): listed by CellChatDB v2, ConnectomeDB2025; PCDH signalling; cell-cell contact; inferred from the human pair; PMID 35253643, 32694982, 25171406

Ligand: PCDHB4
Protein name: Protocadherin beta-4